EC 1.23.1.3: (-)-pinoresinol reductase

Reaction catalysed:
- (-)-lariciresinol + NADP(+) = (-)-pinoresinol + NADPH + H(+)
Other names: (-)-pinoresinol-(-)-lariciresinol reductase; pinoresinol/lariciresinol reductase; pinoresinol-lariciresinol reductases
Comments:
- The reaction is catalyzed in vivo in the opposite direction to that shown.
- A multifunctional enzyme that usually further reduces the product to (+)-secoisolariciresinol (EC 1.23.1.4).
- Isolated from the plants Thuja plicata (western red cedar), Linum perenne (perennial flax) and Arabidopsis thaliana (thale cress).
Class: Oxidoreductases (EC 1.-.-.-) > Reducing C-O-C group as acceptor (EC 1.23.-.-) > With NADH or NADPH as donor (EC 1.23.1.-)
Rhea reactions: (-)-lariciresinol + NADP(+) = (-)-pinoresinol + NADPH + H(+) (RHEA:34427)

Swiss-Prot proteins (6 in 3 organisms):
- Arabidopsis thaliana (Mouse-ear cress): PRR1 (Q9FVQ6), PRR2 (Q9SVP6)
- Linum usitatissimum (Flax) (Linum humile): PLR_Lu1 (Q4R0H9)
- Thuja plicata (Western red-cedar) (Giant arborvitae): PLR_Tp1 (Q9LD14), PLR_Tp2 (Q9LD13), Q9LD00
